β-dihydromenaquinone-9 biosynthesis

2 reactions in ModelSEED biochemistry, ordered through shared intermediates.

1. RXN-11158.c (rxn21444): Acceptor + MKH2-9 <=> MK-9 + Donor-H2
2. unnamed reaction (rxn44886): MK-9 + Donor-H2 <=> Acceptor + MK-9(H2. EC 1.3.99.38

Classes: Quinol and Quinone Biosynthesis; Cofactor, Prosthetic Group, Electron Carrier, and Vitamin Biosynthesis